Regulatory network and interplay of hepatokines, stellakines, myokines and adipokines in nonalcoholic fatty liver diseases and nonalcoholic steatohepatitis
Regulatory network and interplay of hepatokines, stellakines, myokines and adipokines in nonalcoholic fatty liver diseases and nonalcoholic steatohepatitis. Bing Yang, et al. Front Endocrinol (Lausanne). 2022;13:1007944. PMC9578007, F1

Ingenuity pathway analysis (IPA) of FGF21 and HMGB1. (A) IPA investigated the molecular pathways of FGF21 involved in NAFLD and NASH using the website: www.ingenuity.com. Purple lines show these genes and molecules are related to NAFLD. Green lines show these genes and molecules are associated with NASH (left). All identified pathways of FGF21 were screened individually. Representative canonical pathways of FGF21 are associated with other related genes (including the transcription regulator and enzymes, et al) and molecules of NAFLD and NASH. Functional relationships of these genes, molecules and FGF21 are depicted using straight lines with arrows. FGF21 is functionally related to 1. FXR/RXR signaling; 2. PPARα/RXRα signaling; 3. Adipogenesis signaling; 4. AMPK signaling and 5. Hepatic fibrosis signaling (Right). (B) IPA investigated the molecular pathways of HMGB1 involved in NAFLD and NASH. All identified pathways of HMGB1 were screened individually (left). Representative canonical pathways of HMGB1 are associated with other related genes and molecules of NAFLD and NASH. Functional relationships of these genes and HMGB1 are depicted using straight lines with arrows. HMGB1 is functionally related to: 1. FXR/RXR signaling; 2. PPAR signaling; 3. NF-κB signaling; 4. Hepatic fibrosis signaling and 5. Toll-like Receptor signaling (Right). Solid lines show direct regulation while dotted lines depict indirect interactions. PPARGC1A, PPARG Coactivator 1 Alpha; FASN, Fatty Acid Synthase; NR1H4, Nuclear Receptor Subfamily 1 Group H Member 4; SREBF1, Sterol regulatory element-binding transcription factor 1; PPARA, Peroxisome Proliferator Activated Receptor Alpha; PPARG, Peroxisome proliferator- activated receptor gamma; ADIPOQ, Adiponectin; XBP1, X-Box Binding Protein 1; SIRT1, Sirtuin 1;ACACA, Acetyl-CoA Carboxylase Alpha; CPT1A, Carnitine Palmitoyl transferase 1A; LIPE, Lipase E; SLC2A1, Solute Carrier Family 2 Member 1, LEP, Leptin; IL-18, Interleukin 18; INS, Insulin; TNF, Tumor necrosis factor; Ck2, Casein kinase II; TLR4, Toll like receptor 4; EGFR, Epidermal growth factor receptor; TIr, Toll/interleukin-1 receptor-like protein; CCL2, C-C Motif chemokine ligand 2; IL-17A, Interleukin 17A.

Candidate Homo sapiens genes, from OCR of the figure and alias matching: ACACA, XBP1, SREBF1, CCL2, AHNAK, SLC2A1, HMGB1, E2F1, TNF, SIRT1, FASN, EGFR, EIF4A3, PPARG, TLR4, SOD1, PPARA, IL17A, LIPE, SLC2A4, NR1H4, FGF2, ADIPOQ, FGF21, LEP, CPT1A, INS, CCL24, IL18, PPARGC1A
